MNXR112796: R09368

Reaction: glutathione disulfide (MNXM1371191) + glutathioselenol (MNXM7395) = glutathione (MNXM490899) + selenodiglutathione (MNXM740172)
Mass and charge balanced.
Compounds:
- glutathione disulfide (MNXM1371191; chebi:58297), C20H30N6O12S2, charge -2, SMILES [NH3+][C@@H](CCC(=O)N[C@@H](CSSC[C@H](NC(=O)CC[C@H]([NH3+])C(=O)[O-])C(=O)NCC(=O)[O-])C(=O)NCC(=O)[O-])C(=O)[O-]
- glutathioselenol (MNXM7395; chebi:71265), C10H16N3O6SSe, charge -1, SMILES [NH3+][C@@H](CCC(=O)N[C@@H](CS[SeH])C(=O)NCC(=O)[O-])C(=O)[O-]
- glutathione (MNXM490899; chebi:57925), C10H16N3O6S, charge -1, SMILES [NH3+][C@@H](CCC(=O)N[C@@H](CS)C(=O)NCC(=O)[O-])C(=O)[O-]
- selenodiglutathione (MNXM740172; chebi:71259), C20H30N6O12S2Se, charge -2, SMILES [NH3+][C@@H](CCC(=O)N[C@@H](CS[Se]SC[C@H](NC(=O)CC[C@H]([NH3+])C(=O)[O-])C(=O)NCC(=O)[O-])C(=O)NCC(=O)[O-])C(=O)[O-]

The same reaction in each source database:
- KEGG R09368: Selenodiglutathione + Glutathione <=> Glutathioselenol + Glutathione disulfide
- ModelSEED rxn16209 (R09368): GSH + Selenodiglutathione = Oxidized glutathione + Glutathioselenol
